(R)-pantothenate biosynthesis in Thermotoga sp. (strain RQ2)

Class: Cofactor biosynthesis

Sub-pathway: (R)-pantoate from 3-methyl-2-oxobutanoate
Step 1 of 2: 3-methyl-2-oxobutanoate hydroxymethyltransferase, gene panB (TRQ2_1097), UniProt B1LAU5, EC 2.1.2.11
  (6R)-5,10-methylene-5,6,7,8-tetrahydrofolate + 3-methyl-2-oxobutanoate + H2O = 2-dehydropantoate + (6S)-5,6,7,8-tetrahydrofolate [RHEA:11824]
  Cofactors: Mg(2+)
  Location: Cytoplasm
  Evidence for the pathway: by sequence model

Sub-pathway: beta-alanine from L-aspartate
Step 1 of 1: Aspartate 1-decarboxylase, gene panD (TRQ2_1841), UniProt B1L8P0, EC 4.1.1.11
  L-aspartate + H(+) = beta-alanine + CO2 [RHEA:19497]
  Cofactors: pyruvate
  Location: Cytoplasm
  Function: Catalyzes the pyruvoyl-dependent decarboxylation of aspartate to produce beta-alanine.
  Evidence for the pathway: by sequence model

Sub-pathway: (R)-pantothenate from (R)-pantoate and beta-alanine
Step 1 of 1: Pantothenate synthetase, gene panC (TRQ2_1740), UniProt B1L843, EC 6.3.2.1
  (R)-pantoate + beta-alanine + ATP = (R)-pantothenate + AMP + diphosphate + H(+) [RHEA:10912]
  Location: Cytoplasm
  Function: Catalyzes the condensation of pantoate with beta-alanine in an ATP-dependent reaction via a pantoyl-adenylate intermediate.
  Evidence for the pathway: by sequence model
